Organism: Homo sapiens

Complexes listed under this subunit:
- RPS19BP1 x6, [this subunit] x6 [PDB; PDB:8bbk]
- [this subunit] x2, V9H1G0 x2 [PDB; PDB:5z93, PDB:5z94]
- [this subunit] x6 [PDB; PDB:8v15, PDB:5d7n, PDB:6iso, PDB:9cbt, PDB:3gls, PDB:4bn5, PDB:9ktk, PDB:5h4d]
- [this subunit] x6, ACSS1 x4 [PDB; PDB:5y4h, PDB:4bve, PDB:3glt, PDB:4c78, PDB:4bvf, PDB:3glr, PDB:4bvg, PDB:3glu]

Subunit: SIRT3